Ortholog: Brl1/Brr6 family nucleus export protein
KEGG ortholog K28564
Symbol: BRL1, BRR6
